lysozyme (glycosyl hydrolase 24 family) (EC 3.2.1.17): catalytic mechanism

Endolysin with lysozyme activity degrades host peptidoglycans and participates with the holin and spanin proteins in the sequential events which lead to the programmed host cell lysis releasing the mature viral particles. Once the holin has permeabilised the host cell membrane, the endolysin can reach the periplasm and break down the peptidoglycan layer.
Reference protein: Endolysin, E (P00720) of Enterobacteria phage T4 (Bacteriophage T4)
Reaction: water (CHEBI:15377) + beta-MurNAc-(1->4)-beta-D-GlcpNAc (CHEBI:87004) => N-acetyl-beta-D-glucosamine (CHEBI:28009) + N-acetyl-beta-D-muramic acid (CHEBI:40729)

Mechanism proposal 1 (rating 3 of 3): Similarly to other lysozyme type mechanisms, Asp20 attacks the anomeric carbon of the substrate, eliminating the leaving groups sugar, which abstracts a proton from Glu11. Glu11 then activates the water molecule that eliminates the final product from the enzyme.
Step 1. 
References: (PMID:3382407); (PMID:8535779)

Catalytic residues:
- Asp20 (Asp20 in PDB 206l chain A, CATH 1.10.530.40): covalent catalysis
- Glu11 (Glu11 in PDB 206l chain A, CATH 1.10.530.40): proton shuttle (general acid/base)
